One subsystem of iECIAI39_1322, a genome-scale metabolic model of Escherichia coli IAI39: 23 reactions and 24 genes.

1. 3-deoxy-D-arabino-heptulosonate 7-phosphate synthetase, EC 2.5.1.54
   D-Erythrose 4-phosphate + H2O + Phosphoenolpyruvate => 2-Dehydro-3-deoxy-D-arabino-heptonate 7-phosphate + Phosphate  (cytosol)
   Genes: aroF or aroG or aroH

2. 3-dehydroquinate synthase, EC 4.2.3.4
   2-Dehydro-3-deoxy-D-arabino-heptonate 7-phosphate => 3-Dehydroquinate + Phosphate  (cytosol)
   Genes: aroB

3. 3-dehydroquinate dehydratase, irreversible, EC 4.2.1.10
   3-Dehydroquinate => 3-Dehydroshikimate + H2O  (cytosol)
   Genes: aroD

4. Shikimate dehydrogenase, EC 1.1.1.25, 1.1.1.282
   3-Dehydroshikimate + H+ + NADPH <=> NADP+ + Shikimate  (cytosol)
   Genes: ydiB or aroE

5. Shikimate kinase, EC 2.7.1.71
   ATP + Shikimate => ADP + H+ + Shikimate 5-phosphate  (cytosol)
   Genes: aroK or aroL

6. 3-phosphoshikimate 1-carboxyvinyltransferase, EC 2.5.1.19
   Phosphoenolpyruvate + Shikimate 5-phosphate <=> 5-O-(1-Carboxyvinyl)-3-phosphoshikimate + Phosphate  (cytosol)
   Genes: aroA

7. Chorismate synthase, EC 4.2.3.5
   5-O-(1-Carboxyvinyl)-3-phosphoshikimate => Chorismate + Phosphate  (cytosol)
   Genes: aroC

8. Anthranilate synthase, EC 4.1.3.27
   Chorismate + L-Glutamine => Anthranilate + L-Glutamate + H+ + Pyruvate  (cytosol)
   Genes: trpD and trpE

9. Acetyl-CoA:anthranilate acetyltransferase
   Acetyl-CoA + Anthranilate => N-Acetylanthranilate + CoA  (cytosol)
   Genes: nhoA

10. Anthranilate phosphoribosyltransferase, EC 2.4.2.18
   Anthranilate + 5-Phospho-alpha-D-ribose 1-diphosphate => Diphosphate + N-(5-Phospho-D-ribosyl)anthranilate  (cytosol)
   Genes: trpD

11. Phosphoribosylanthranilate isomerase (irreversible), EC 5.3.1.24
   N-(5-Phospho-D-ribosyl)anthranilate => 1-(2-Carboxyphenylamino)-1-deoxy-D-ribulose 5-phosphate  (cytosol)
   Genes: trpC

12. Indole-3-glycerol-phosphate synthase, EC 4.1.1.48
   1-(2-Carboxyphenylamino)-1-deoxy-D-ribulose 5-phosphate + H+ => C'-(3-Indolyl)-glycerol 3-phosphate + CO2 + H2O  (cytosol)
   Genes: trpC

13. Tryptophan synthase (indoleglycerol phosphate), EC 4.2.1.20
   C'-(3-Indolyl)-glycerol 3-phosphate + L-Serine => Glyceraldehyde 3-phosphate + H2O + L-Tryptophan  (cytosol)
   Genes: trpA and trpB

14. Tryptophanase (L-tryptophan), EC 4.1.99.1
   H2O + L-Tryptophan <=> Indole + Ammonium + Pyruvate  (cytosol)
   Genes: tnaA

15. Tryptophan synthase (indole), EC 4.2.1.122, 4.2.1.20
   Indole + L-Serine => H2O + L-Tryptophan  (cytosol)
   Genes: trpA and trpB

16. Tryptophan synthase (indoleglycerol phosphate), EC 4.1.2.8, 4.2.1.20
   C'-(3-Indolyl)-glycerol 3-phosphate => Glyceraldehyde 3-phosphate + Indole  (cytosol)
   Genes: trpA and trpB

17. Phenylalanine transaminase, EC 2.6.1.57, 2.6.1.5, 2.6.1.9, 2.6.1.1
   2-Oxoglutarate + L-Phenylalanine <=> L-Glutamate + Phenylpyruvate  (cytosol)
   Genes: tyrB or aspC or ilvE

18. Tyrosine transaminase, EC 2.6.1.57, 2.6.1.5, 2.6.1.9, 2.6.1.1
   2-Oxoglutarate + L-Tyrosine <=> 3-(4-Hydroxyphenyl)pyruvate + L-Glutamate  (cytosol)
   Genes: tyrB or aspC

19. Chorismate mutase, EC 5.4.99.5
   Chorismate => Prephenate  (cytosol)
   Genes: pheA or tyrA

20. Prephenate dehydrogenase, EC 1.3.1.12
   NAD+ + Prephenate => 3-(4-Hydroxyphenyl)pyruvate + CO2 + NADH  (cytosol)
   Genes: tyrA

21. Prephenate dehydratase, EC 4.2.1.91, 4.2.1.51
   H+ + Prephenate => CO2 + H2O + Phenylpyruvate  (cytosol)
   Genes: pheA

22. Quinate dehydrogenase, EC 1.1.1.24, 1.1.1.282
   NAD+ + Quinate <=> 3-Dehydroquinate + 2 H+ + NADH  (cytosol)
   Genes: ydiB

23. Phospho-L-tyrosine phosphatase (periplasmic)
   H2O + Phosphotyrosine => Phosphate + L-Tyrosine  (periplasm)
   Genes: aphA

Genes: nhoA, trpD, trpE, pheA, tyrA, aroC, aroB, aroD, aroF, aroG, aroH, trpC, tyrB, aspC, ilvE, aroA, ydiB, aroE, aroK, aroL, tnaA, trpA, trpB, aphA

Subsystem: Tyrosine, Tryptophan, and Phenylalanine Metabolism